PTGES2 (Prostaglandin E synthase 2, Q9H7Z7), Homo sapiens
=========================================================

Lipid metabolism enzyme curated in SwissLipids (SLP:000001095). Curated reactions: 4.

1. Prostaglandin H2 => Prostaglandin E2 (RHEA:12894)
2. 1 Prostaglandin H1 => 1 Prostaglandin E1 (RHEA:50437)
3. 1 prostaglandin H3 => 1 prostaglandin E3 (RHEA:50453)
4. Prostaglandin H2 => 12(S)-hydroxy-(5Z,8E,10E)-heptadecatrienoate + malonaldehyde (RHEA:48645)